# Mi-2/NuRD-MTA2 complex

Organism: Homo sapiens

## Subunits
B-cell lymphoma 6 protein (BCL6, UniProt P41182). Transcriptional repressor mainly required for germinal center (GC) formation and antibody affinity maturation which has different mechanisms of action specific to the lineage and biological functions. Forms complexes with different corepressors and histone deacetylases to repress the transcriptional expression of different subsets of target genes. Represses its target genes by binding directly to the DNA sequence 5'-TTCCTAGAA-3' (BCL6-binding site) or indirectly by repressing the transcriptional activity of transcription factors. In GC B-cells, represses genes that function in differentiation, inflammation, apoptosis and cell cycle control, also autoregulates its transcriptional expression and up-regulates, indirectly, the expression of some genes important for GC reactions, such as AICDA, through the repression of microRNAs expression, like miR155. An important function is to allow GC B-cells to proliferate very rapidly in response to T-cell dependent antigens and tolerate the physiological DNA breaks required for immunglobulin class switch recombination and somatic hypermutation without inducing a p53/TP53-dependent apoptotic response. In follicular helper CD4(+) T-cells (T(FH) cells), promotes the expression of T(FH)-related genes but inhibits the differentiation of T(H)1, T(H)2 and T(H)17 cells. Also required for the establishment and maintenance of immunological memory for both T- and B-cells. Suppresses macrophage proliferation through competition with STAT5 for STAT-binding motifs binding on certain target genes, such as CCL2 and CCND2. In response to genotoxic stress, controls cell cycle arrest in GC B-cells in both p53/TP53-dependedent and -independent manners. Besides, also controls neurogenesis through the alteration of the composition of NOTCH-dependent transcriptional complexes at selective NOTCH targets, such as HES5, including the recruitment of the deacetylase SIRT1 and resulting in an epigenetic silencing leading to neuronal differentiation.
Histone deacetylase 1 (HDAC1, UniProt Q13547), EC 3.5.1.98. Responsible for the deacetylation of lysine residues on the N-terminal part of the core histones (H2A, H2B, H3 and H4). Histone deacetylation gives a tag for epigenetic repression and plays an important role in transcriptional regulation, cell cycle progression and developmental events. Histone deacetylases act via the formation of large multiprotein complexes. Deacetylates SP proteins, SP1 and SP3, and regulates their function. Component of the BRG1-RB1-HDAC1 complex, which negatively regulates the CREST-mediated transcription in resting neurons. Upon calcium stimulation, HDAC1 is released from the complex and CREBBP is recruited, which facilitates transcriptional activation. Deacetylates TSHZ3 and regulates its transcriptional repressor activity. Deacetylates 'Lys-310' in RELA and thereby inhibits the transcriptional activity of NF-kappa-B. Deacetylates NR1D2 and abrogates the effect of KAT5-mediated relieving of NR1D2 transcription repression activity. Component of a RCOR/GFI/KDM1A/HDAC complex that suppresses, via histone deacetylase (HDAC) recruitment, a number of genes implicated in multilineage blood cell development. Involved in CIART-mediated transcriptional repression of the circadian transcriptional activator: CLOCK-ARNTL/BMAL1 heterodimer. Required for the transcriptional repression of circadian target genes, such as PER1, mediated by the large PER complex or CRY1 through histone deacetylation.
Methyl-CpG-binding domain protein 3 (MBD3, UniProt O95983). Acts as transcriptional repressor and plays a role in gene silencing. Does not bind to DNA by itself (PubMed:12124384). Binds to DNA with a preference for sites containing methylated CpG dinucleotides (in vitro). Binds to a lesser degree DNA containing unmethylated CpG dinucleotides (PubMed:24307175). Recruits histone deacetylases and DNA methyltransferases.
Metastasis-associated protein MTA2 (MTA2, UniProt O94776). May be involved in the regulation of gene expression as repressor and activator. The repression might be related to covalent modification of histone proteins.
Metastasis-associated protein MTA3 (MTA3, UniProt Q9BTC8). Plays a role in maintenance of the normal epithelial architecture through the repression of SNAI1 transcription in a histone deacetylase-dependent manner, and thus the regulation of E-cadherin levels. Contributes to transcriptional repression by BCL6.